(+)-alpha-Santalene (cpd20983) in ModelSEED biochemistry

formula C15H24, charge 0, mass 204.0; SMILES CC(C)=CCC[C@]1(C)[C@@H]2CC3[C@@H](C2)C31C; InChIKey KWFJIXPIFLVMPM-HTXFPXQUSA-N

KEGG C19736; MetaCyc CPD-11377

Formed in:
- (2Z,6Z)-Farnesyl diphosphate => PPi + (+)-alpha-Santalene (rxn16450, EC 4.2.3.50)
- Farnesyldiphosphate => PPi + (+)-alpha-Santalene (rxn22946, EC 4.2.3.82)
Consumed in:
- NADPH + O2 + H+ + (+)-alpha-Santalene => H2O + NADP + alpha-Santalol (rxn22970, EC 1.14.13.-)